Organism: Homo sapiens
Source: HPMR, subsubclass

Members (31):
- ACKR3, ACKR4, AMFR, C5AR1, C5AR2, CCR1, CCR10, CCR2, CCR3, CCR4, CCR5, CCR6, CCR7, CCR8, CCR9, CCRL2, CX3CR1, CXCR1, CXCR2, CXCR3, CXCR4, CXCR5, CXCR6, GPR31, GPR35, HCAR1, HCAR2, HCAR3, OXER1, PTGDR2, XCR1

Category: Chemokine/interleukin 8